SynGO synapse annotation of Stxbp5
GO-CAM causal activity model. Organism: Rattus norvegicus.
Rationale: In this paper, Cazares et al demonstrate a novel function of tomosyn-1 despite its effect on synaptic vesicle priming and ternary complex assembly. The authors monitor the dynamics of distinct synaptic vesicle pools via Vglut1-PhLuorin fluorescence measurements under Wt and tomosyn-1 KD conditions. They demonstrate by quantitative SV pool size measurement the redistribution of vesicles between total releasable pool, TRP (TRP= RRP (readily releasable pool) plus RP (recycling pool)) plus resting pool, ResP (Fig. 1,2). This activity-dependent mechanism of tomosyn-1 consists of clamping of SVs in the ResP and preventing them from transition in the TRP, a function which is regulated by Cdk5-mediated phosphorylation of tomosyn 1. Furthermore, the authors show that tomosyn operates by phosphorylation-dependent association with Rab3a-GTP and synapsin.. Experimental description: Materials and Method: Primary hippocampal neuronal culture and transfections/infections. Neuronal cultures were prepared from postnatal day 1-2 rat hippocampi of either sex as previously reported (Jakawich et al., 2010).

Annotated activities:
1. activity of Stxbp5 [RNAi, cell-based assay, patch-clamp recording, wide-field fluorescence microscopy: PMID 27807164]
   part of: synaptic vesicle cycle (occurs in hippocampal formation) [PMID 27807164]

Gene products: Stxbp5